Aromadendrin (cpd00717) in ModelSEED biochemistry

formula C15H12O6, charge 0, mass 288.0; SMILES O=C1c2c(O)cc(O)cc2O[C@H](c2ccc(O)cc2)[C@H]1O; InChIKey PADQINQHPQKXNL-LSDHHAIUSA-N

Synonyms: (+)-Aromadendrin; (+)-Dihydrokaempferol; (+)-aromadendrin; (+)-dihydrokaempferol; (2R,3R)-3,5,7-trihydroxy-2-(4-hydroxyphenyl)-2,3-dihydro-4H-chromen-4-one; (2R,3R)-dihydrokaempferol; Dihydrokaempferol

KEGG C00974; MetaCyc DIHYDROKAEMPFEROL-CMPD; ChEBI 15401

Formed in:
- O2 + 2-Oxoglutarate + Naringenin => CO2 + Succinate + Aromadendrin (rxn01767, EC 1.14.11.9)
- NADP + cis-3,4-Leucopelargonidin <=> NADPH + H+ + Aromadendrin (rxn02238, EC 1.1.1.219)
- O2 + 2-Oxoglutarate + cis-3,4-Leucopelargonidin => H2O + CO2 + Succinate + Aromadendrin (rxn04395, EC 1.14.11.19)
Consumed in:
- NADPH + O2 + H+ + Aromadendrin => H2O + NADP + Taxifolin (rxn02239, EC 1.14.13.21, 1.14.13.88)
- 2 NADPH + 2 O2 + 2 H+ + Aromadendrin => 2 NADP + Ampelopsin (rxn02240, EC 1.14.13.88)
- O2 + 2-Oxoglutarate + Aromadendrin => H2O + CO2 + Succinate + H+ + Luteolin (rxn02241, EC 1.14.11.23)
- 2 NADPH + 2 O2 + 2 H+ + Aromadendrin => 2 H2O + 2 NADP + Ampelopsin (rxn06317, EC 1.14.13.88)
- O2 + 2-Oxoglutarate + Aromadendrin => H2O + CO2 + Succinate + H+ + Kaempferol (rxn28380, EC 1.14.11.23)
- NADPH + O2 + Aromadendrin => NADP + Taxifolin (rxn30851)
- O2 + 2-Oxoglutarate + Aromadendrin => CO2 + Succinate + Kaempferol (rxn31013)
- 2 O2 + Aromadendrin + 2 Reduced flavin <=> 2 H2O + 2 H+ + Ampelopsin + 2 Flavin (rxn45113)
- O2 + Aromadendrin + Reduced flavin <=> H2O + H+ + Taxifolin + Flavin (rxn47424)
- 2 O2 + Aromadendrin + 2 reduced [NADPH--hemoprotein reductase] <=> 2 H2O + 2 H+ + Ampelopsin + 2 oxidized [NADPH--hemoprotein reductase] (rxn54989)
- O2 + Aromadendrin + reduced [NADPH--hemoprotein reductase] <=> H2O + H+ + Taxifolin + oxidized [NADPH--hemoprotein reductase] (rxn54990)